In silico method for modelling metabolism and gene product expression at genome scale
In silico method for modelling metabolism and gene product expression at genome scale. Joshua A. Lerman, et al. Nat Commun. ;3:10.1038/ncomms1928. PMC3827721, Figure 4

(a) Recycling of by-products of RNA modifications. Adenosylhomocysteinease (SAHase) hydrolyses S-adenosylhomocysteine (SAH) to L-homocysteine (L-HCys) and adenosine. Purine nucleoside phosphorylase (PNP) phosphorylases adenosine to adenine and ribose-1-phosphate (Rib-1-P). Rib-1-P is converted to ribose-5-phosphate (Rib-5-P) by phosphopentomutase (PPm). Phosphoribosylpyrophosphate synthetase (PRPPs) phosphorylates Rib-5-P to produce 5-phosphoribosol-1-pyrophosphate (PRPP). Guanine phosphoribosyltransferase (GPT) produces GMP from the reaction of PRPP and guanine, which is a by-product of tRnA metabolism. (b) CmP produced during mRnA degradation is recycled to CTP using cytidylate kinase (CMPK) and nucleoside-diphosphate kinase (NDK-CDP). (c) The ME-Model uses the canonical glycolytic pathway, whereas with the M-Model can circumvent portions during optimal growth simulations. The canonical pathway involves phosphorylation of D-glucose (D-Glc) to glucose-6-phospate (G6P) by hexokinase (HK1). G6P is isomerized to fructose-6-phosphate (F6P) by phosphoglucose isomerase (PGI). F6P is phosphorylated to fructose-1,6-bisphosphate (FBP) by phosphofructokinase (PFK). FBP is metabolized to glyceraldehyde-3-phosphate (G3P) and dihydroxyacetone phosphate (DHAP) by FBP aldolase (FBA). The M-Model can circumvent the HK1/PGI portion with glucose/xylose isomerase (GXI) and fructokinase (FRK); however, HK1 or PGI must also be expressed because G6P is an essential metabolite. PFK can be circumvented by diphosphate-fructose-6-phosphate 1-phosphotransferase (PPi-PFK). FBA can be circumvented by a pathway using 1-phosphofructokinase (FRUK), fructose-1-phosphate aldolase (FPA), alcohol dehydrogenase (ADH(glycerol)), glycerol kinase (GLYK), glycerol-3-phosphate dehydrogenase (GPDH) and triose phosphate isomerase (TPI). Enzyme commission numbers are provided for each reaction. mRNA and protein expression (and quantile) values are provided. Flux variability analysis was performed for simulated growth on maltose minimal medium. Blue arrows: reactions required for optimally efficient growth with the ME-Model, but not the M-Model. Green arrows: active reactions in a single maltose minimal medium simulation shown to put results into pathway context. Grey arrows: alternate optimal pathways in the M-Model.

Text mining of the figure suggests these Homo sapiens genes: HK1, FRK, GPT, AMPH
